Relations of Homo sapiens CEPT1 in Comparative Toxicogenomics Database, through Pathway Commons

CEPT1 is affected by (-)-epigallocatechin 3-gallate [PMID 22079256]; 2-methylcholine [PMID 21179406]; 4,4'-sulfonyldiphenol [PMID 34186270]; Bisphenol B [PMID 34186270]; N(alpha)-methyl-L-tryptophan [PMID 31054353]; acrolein [PMID 32699268, 32845096]; aflatoxin B1 [PMID 27153756]; alpha-pinene [PMID 32699268]; aristolochic acid A [PMID 33212167]; bisphenol A [PMID 34186270]; butan-1-ol [PMID 29432896]; cadmium dichloride [PMID 26472689]; carbamazepine [PMID 25979313]; copper(II) sulfate [PMID 19549813]; dicrotophos [PMID 28302478]; dioxygen [PMID 24236059]; hydrogen peroxide [PMID 18951874]; methylmercury chloride [PMID 28001369]; nickel sulfate [PMID 16780908]; ozone [PMID 32699268, 32845096]; potassium chromate [PMID 22079256]; ribonucleotide; sarin [PMID 19522546]; succimer [PMID 26378955]; sunitinib [PMID 31533062].
CEPT1 is affected by testosterone [PMID 33359661]; theophylline [PMID 18951874]; trichostatin A [PMID 24935251]; valproic acid [PMID 21427059, 23179753]; volatile organic compound [PMID 32699268]; zoledronic acid [PMID 24714768].